# (Gal)2 (GlcNAc)2
KEGG glycan G07970

## Properties
- Mass: 748.7
- Composition: (Gal)2 (GlcNAc)2

## Cross-references
- CCSD
- GlyTouCan: G07286WG
- JCGGDB: JCGG-STR013616
